3'-C-glucosylphloretin (cpd34233) in ModelSEED biochemistry

formula C21H24O10, charge 0, mass 436.415; SMILES O=C(CCc1ccc(O)cc1)c1c(O)cc(O)c([C@@H]2O[C@H](CO)[C@@H](O)[C@H](O)[C@H]2O)c1O; InChIKey VZBPTZZTCBNBOZ-VJXVFPJBSA-N

Synonyms: nothofagin

MetaCyc CPD-20010

Formed in:
- UDP-glucose + Phloretin => UDP + H+ + 3'-C-glucosylphloretin (rxn45769)
Consumed in:
- UDP-glucose + 3'-C-glucosylphloretin => UDP + H+ + 3',5'-di-C-glucosylphloretin (rxn45020)